Possible Homo sapiens genes, matched automatically to the figure's text: CRH, GSK3B, CDK5, BACE1

Caption: Chronic restraint stress (CRS) induces AD pathogenesis by disrupting the HPA axis, and the CRF and glutamate signaling pathways. (1) CRS induces an increase in circulating glucocorticoids through the HPA axis, which in turn promotes an increase in Aβ generation, tau phosphorylation, and neuronal degeneration. (2) CRS promotes tau phosphorylation and Aβ generation through the corticotropin-releasing factor (CRF) pathway. (3) CRS inhibits the expression of glutamate transporter EAAT, leading to persistent excitatory toxicity in neurons. On one hand, excitotoxicity induces tau protein phosphorylation through Ca2+ overload mediated by synaptic and extrasynaptic NMDA receptors (NMDARs). On the other hand, activated extrasynaptic NMDARs induce neuronal apoptosis by excess ROS production. Moreover, activated extrasynaptic NMDARs can also inhibit the CREB signaling pathway, which mediates the physiological effects of synaptic NMDARs.
Paper: Research Progress on the Etiology and Pathogenesis of Alzheimer's Disease from the Perspective of Chronic Stress. Yun-sheng Liu, et al. Aging Dis. 2023 Aug 1;14(4):1292-1310. PMC10389837, F3
Pathway figure: Research Progress on the Etiology and Pathogenesis of Alzheimer's Disease from the Perspective of Chronic Stress
